Curated chemical-gene interactions, Comparative Toxicogenomics Database
Organism: Sus scrofa

Effects on cell and tissue processes:
- [Bungarotoxins affects metabolic process] which results in decreased abundance of the compound, in Serum (PMID 34343594)

Compound: 1-stearoyl-2-oleoyl-sn-glycero-3-phosphocholine (MeSH C027891)
